MNXR175747: SLA/LP

Reaction: an L-selenocysteinyl-[tRNAsec] + diphosphate = selenophosphate + O-phospho-L-seryl-tRNASecs
Not balanced or not checked.
Compounds:
- an L-selenocysteinyl-[tRNAsec] (MNXM10919; metacycM:Charged-SEC-tRNAs), C31H40N12O22P3Se*, charge -2, SMILES [*]OP(=O)([O-])OC[C@H]1O[C@@H](N2C=CC(N)=NC2=O)[C@H](O)[C@@H]1OP(=O)([O-])OC[C@H]1O[C@@H](N2C=CC(N)=NC2=O)[C@H](O)[C@@H]1OP(=O)([O-])OC[C@H]1O[C@@H](N2C=NC3=C(N)N=CN=C32)[C@H](OC(=O)[C@@H]([NH3+])C[SeH])[C@@H]1O
- diphosphate (MNXM11; chebi:33019), HO7P2, charge -3, SMILES [H]OP(=O)([O-])OP(=O)([O-])[O-]
- selenophosphate (MNXM1339; chebi:16144), O3PSe, charge -3, SMILES [O-]P([O-])([O-])=[Se]
- O-phospho-L-seryl-tRNASecs (MNXM727314; seedM:cpd27700), C31H39N12O26P4*, charge -4, SMILES [*]OP(=O)([O-])OC[C@H]1O[C@@H](N2C=CC(N)=NC2=O)[C@H](O)[C@@H]1OP(=O)([O-])OC[C@H]1O[C@@H](N2C=CC(N)=NC2=O)[C@H](O)[C@@H]1OP(=O)([O-])OC[C@H]1O[C@@H](N2C=NC3=C(N)N=CN=C32)[C@H](OC(=O)[C@@H]([NH3+])COP(=O)([O-])[O-])[C@@H]1O
EC numbers: 2.9.1.2 (O-phospho-L-seryl-tRNA(Sec):L-selenocysteinyl-tRNA synthase)

The same reaction in each source database:
- ModelSEED rxn20824 (SLA/LP; MMPSepSecS; O-phospho-L-seryl-tRNA:L-selenocysteinyl-tRNA synthase; O-phospho-L-seryl-tRNASec:L-selenocysteinyl-tRNA synthase; O-phosphoseryl-tRNA:selenocysteinyl-tRNA synthase; RXN-10039.c; SepSecS; selenophosphate:O-phospho-L-seryl-tRNASec selenium transferase): Selenophosphate + O-phospho-L-seryl-tRNASecs = PPi + H+ + Charged-SEC-tRNAs
